Pedilstatin
KEGG compound C09143
Also called: 12-O-2Z,4E-Octadienoyl-4-deoxyphorbol 13-acetate

## Properties
* Formula: C30H40O7
* Exact mass: 512.2774
* Mol weight: 512.63

## Classification
* Lipids > PR  Prenol lipids > PR01 Isoprenoids > PR0104 C20 isoprenoids (diterpenes) > PR010433 Tigliane and ingenane diterpenoids
* Phytochemical compounds > Terpenoids > Diterpenoids (C20) > Tiglianes

## Cross-references
* CAS: 70028-76-1
* PubChem: 11335
* ChEBI: 743
* LIPIDMAPS: LMPR0104330004
* KNApSAcK: C00003459
* NIKKAJI: J69.990J
